Causal activity model. Organism: Homo sapiens.

1. intracellularly cGMP-activated cation channel activity, enabled by intracellular cyclic nucleotide activated cation channel complex (made of CNGA1, CNGB1) [GO_REF:0000024]
   sodium(1+) (located in extracellular region) + calcium(2+) (located in extracellular region) => calcium(2+) (located in cytosol) + sodium(1+) (located in cytosol) [PMID 12815043]
   occurs in: photoreceptor outer segment membrane (part of retinal rod cell) [GO_REF:0000024]
   part of: visual perception [PMID 11379879, PMID 7479749]
   small-molecule activator (+): 3',5'-cyclic GMP(1-) (located in cytosol)

2. calcium sensitive guanylate cyclase activator activity, enabled by GUCA1B [GO_REF:0000024]
   input: GUCY2F [GO_REF:0000024]
   occurs in: photoreceptor outer segment membrane (part of retinal rod cell) [GO_REF:0000024]
   part of: cellular response to calcium ion (part of photoresponse recovery (part of visual perception)) [GO_REF:0000024]
   small-molecule inhibitor (-): calcium(2+) (located in cytosol)
   directly positively regulates (+) step 3 (GUCY2F guanylate cyclase activity) [PMID 30622141]

3. guanylate cyclase activity, enabled by GUCY2F [PMID 7777544]
   GTP(4-) (located in cytosol) => 3',5'-cyclic GMP(1-) (located in cytosol) [PMID 21928830, PMID 30319355]
   occurs in: photoreceptor outer segment membrane (part of retinal rod cell) [GO_REF:0000024]
   part of: photoresponse recovery (part of visual perception) [GO_REF:0000024]

Gene products: CNGA1, CNGB1, GUCA1B, GUCY2F

Model: cGMP recovery by CGAP2 and RetGC2 through negative feedback loop in rods_Visual perception (Human)